A logical model

- HLA_DR: levels 0-1. HLA class II histocompatibility antigen, DRB1 beta chain [1], expressed by DCs [2,3] STAT5 promotes the expression of MHC class II transactivatorprotein (CIITA), which is essential for proper transcripiton of the MHC class II promoter [4].
- ALOX15: levels 0-1. Polyunsaturated fatty acid lipoxygenase ALOX15 [1].  Non-heme iron-containing dioxygenase that catalyzes the stereo-specific peroxidation of free and esterified polyunsaturated fatty acids generating a spectrum of bioactive lipid mediators [1]. The IL4-Jak1-Stat3-Stat6 cascade regulates the expression of critical inflammatory genes, including ALOX15 [2]. Using matrix-scan, we predicted binding sites for STAT3,in the regulatory region, annotated with chromHMM in this study, of the ALOX15 coding gene.
- TIMP3: levels 0-1. Metalloproteinase inhibitor 3 [1].   IL-4 specifically stimulates the expression of TIMP3 mRNA [2].   Using matrix-scan, we predicted binding sites for AP1, and IRF4, in the regulatory region, annotated with chromHMM in this study, of the TIMP3 coding gene.
- DUSP6: levels 0-1. Dual specificity protein phosphatase 6 [1]. DUSP6 inactivates MAP kinases and has a specificity for the ERK family. MEK1/2 inhibitor U0126 treatment significantly reduces the expression of wellknown targets of ERK (FOS, MYC, DUSP6) [2].
- CCL2: levels 0-1. C-C motif chemokine 2  [1].  CCL2 is a chemokine constitutively produced by immature MDDCs, acting as a ligand for C-C chemokine receptor CCR2 [1]. The CCL2 chemokine directs monocyte/macrophage recruitmentinto tissues under resting and inflamed conditions [2]. ERK upregulated CCL2 expression while impairing the expression of DC maturation markers (RUNX3, ITGB7, IDO1) [3].  Using matrix-scan, we predicted binding sites for FOXO1, STAT3, and STAT5 in the regulatory region, annotated with chromHMM in this study, of the CCL2 gene.
- CCL22: levels 0-1. C-C motif chemokine 22 [1], moDC marker [2].  May play a role in the trafficking of activated/effector T-lymphocytes to inflammatory sites and other aspects of activated T-lymphocyte physiology. Chemotactic for monocytes, dendritic cells and natural killer cells [1].  Using Matrix-scan , we predicted binding sites for AHR, NCOR2, FOXO1, KLF4, and MAFB in the regulatory region, annotated with chromHMM in this study, of the CCL22 gene.
- TLR3: levels 0-1. Toll-like receptor 3 [1], moDC marker[2]. TLRs control host immune response against pathogens through recognition of molecular patterns specific to microorganisms [1]. Using matrix-scan, we predicted binding sites for IRF4, and PRDM1, in the regulatory region, annotated with chromHMM in this study, of the TLR3 coding gene.
- TLR4: levels 0-1. Toll-like receptor 4 [1], moDC marker [2,3].  TLR4 cooperates with LY96 and CD14 to mediate the innate immune response to bacterial lipopolysaccharide (LPS) [1]).  Using matrix-scan, we predicted binding sites for AP1, IRF4, PRDM1, and PU.1 in the regulatory region, annotated with chromHMM in this study, of the TLR4 coding gene.
- TLR6: levels 0-1. Toll-like receptor 6 [1], moDC marker [2,3,4].  TLR6 participates in the innate immune response to Gram-positive bacteria and fungi. TLR6 specifically recognizes diacylated and, to a lesser extent, triacylated lipopeptides [1]. Using matrix-scan, we predicted binding sites for CEBPa, CEBPb, and STAT6 in the regulatory region, annotated with chromHMM in this study, of the TLR6 gene.
- TLR7: levels 0-1. Toll-like receptor 7 [1], moDC marker [2].  Endosomal receptor that plays a key role in innate and adaptive immunity. Controls host immune response against pathogens through recognition of uridine containing single strand RNAs (ssRNAs) of viral origin or guanosine analogs [1].   Using matrix-scan, we predicted binding sites for CEBPa, CEBPb, and IRF4 in the regulatory region, annotated with chromHMM in this study, of the TLR7 gene.
- TLR8: levels 0-1. Toll-like receptor 8 [1], moDC marker [2]. Endosomal receptor that plays a key role in innate and adaptive immunity.  It controls host immune response against pathogens through recognition of RNA degradation products specific to microorganisms that are initially processed by RNASET2 [3] Using matrix-scan, we predicted binding sites for CEBPA, KLF4, and STAT6 in the regulatory region, annotated with chromHMM in this study, of TLR8 coding gene.
- CD48: levels 0-1. CD48 antigen [1], expressed in moDC [2], ligand for CD2 and probably involved in regulating T-cell activation [1].  Using matrix-scan, we predicted binding sites for IRF4, and PU.1, in the regulatory region, annotated with chromHMM in this study, of the CD48 gene.
- CD1A: levels 0-1. T-cell surface glycoprotein CD1a [1]. Antigen-presenting protein that binds self and non-self lipid and glycolipid antigens and presents them to T-cell receptors on natural killer T-cells [1].   IL4 signaling upregulates CD1a on cell surface of DC cells [2].  The large majority of genes regulated by NCOR2 are IL-4 signature genes. NCOR2 silencing repressed CD1A, that is one of the IL-4 signature genes [3].  Using matrix-scan, we predicted binding sites for BATF3, CEBPA, CEBPB, CREB1, IRF4, PRDM1, Pu.1, and NCOR2 in the regulatory region, annotated with chromHMM in this study, of the CD1A codin
- CD1B: levels 0-1. T-cell surface glycoprotein CD1b [1].  During protein synthesis and maturation, CD1 family members bind endogenous lipids that are replaced by lipid or glycolipid antigens when the proteins are internalized and pass through endosomes or lysosomes, before trafficking back to the cell surface [1].  Human inflammatory moDC are HLADR CD11c cells that express markers found on classical DC such as CD1c, CD1a, CD1b [2].  Using matrix-scan, we predicted binding sites for CEBPA, CEBPB, IRF4, and PRDM1, in the regulatory region, annotated with chromHMM in this study, of the CD1B coding gene.
- CD1C: levels 0-1. T-cell surface glycoprotein CD1c [1], expressed in DC [2]. Antigen-presenting protein that binds self and non-self lipid and glycolipid antigens and presents them to T-cell receptors on natural killer T-cells.  Using matrix-scan, we predicted binding sites for FOXO1, IRF4, NR4A1, PU.1, and STAT6 in the regulatory region, annotated with chromHMM in this study, of the CD1C coding gene.
- CD40: levels 0-1. Tumor necrosis factor receptor superfamily member 5 [1], moDC marker [2]. Receptor for TNFSF5/CD40LG [3].  CD40 transduces TRAF6- and MAP3K8-mediated signals that activate ERK in macrophages and B cells, leading to induction of immunoglobulin secretion [1].  Using matrix-scan, we predicted binding sites for AP1 in the regulatory region, annotated with chromHMM in this study, of the CD40 coding gene.
- CD86: levels 0-1. T-lymphocyte activation antigen CD86 [1], moDC marker [2,3].  Receptor involved in the costimulatory signal essential for T-lymphocyte proliferation and interleukin-2 production, by binding CD28 or CTLA-4.  CD86 may play a critical role in the early events of T-cell activation and costimulation of naive T-cells [1].  Using matrix-scan, we predicted binding sites for AP1 in the regulatory region, annotated with chromHMM in this study, of the CD86 coding gene.
- CD83: levels 0-1. CD83 antigen [1], moDC marker [2,3]. May play a significant role in antigen presentation or the cellular interactions that follow lymphocyte activation [1].  Using matrix-scan, we predicted binding sites for IRF4, NFKB2, and STAT6 in the regulatory region, annotated with chromHMM in this study, of the CD83 gene.
- CD209: levels 0-1. CD209 antigen [1], moDC marker [2].  Pathogen-recognition receptor expressed on the surface of immature dendritic cells (DCs) and involved in initiation of primary immune response.  CD209  mediates the endocytosis of pathogen,s which are subsequently degraded in lysosomal compartments.  CD209 was found exclusively expressed by MOs GMCS IL4 (0 tp 72h) [3].  Treatment with a STAT6 inhibitor affected the presence of the surface markers CD209 and CD83 during GM-CSF/IL-4-mediated differentiation to DCs [4]. Using matrix-scan, we predicted binding sites for AP1, CREB1, ELK4, IRF4, PU.1, and STAT6, i
- CD141: levels 0-1. Thrombomodulin [1,2], marker for moDC [3]. CD141 is a specific endothelial cell receptor that forms a 1:1 stoichiometric complex with thrombin. This complex is responsible for the conversion of protein C to the activated protein Ca [1].  Using matrix-scan, we predicted binding sites for ATF1, CEBPa, CREB1, IRF4, and USF1 in the regulatory region, annotated with chromHMM in this study, of the CD141 gene.
- CD226: levels 0-1. CD226 antigen [1], expressed in moDCs [2]. Involved in intercellular adhesion, stimulates T-cell proliferation and cytokine production [1]. Using matrix-scan, we predicted binding sites for BATF3, CEBPa, FOXO1, IRF4, PRDM1, PU.1, STAT3, STAT5, STAT6, and USF1 in the regulatory region, annotated with chromHMM in this study, of the CD226 gene.
- DEC205: levels 0-1. Lymphocyte antigen 75 [1], moDC marker [2].  Acts as an endocytic receptor to direct captured antigens from the extracellular space to a specialized antigen-processing compartment (By similarity). Causes reduced proliferation of B-lymphocytes [1].  Using matrix-scan, we predicted binding sites for FOXO1, AP1, and PRDM1 in the regulatory region, annotated with chromHMM in this study, of the DEC205 gene.
- DCIR: levels 0-1. C-type lectin domain family 4 member A [1,2], moDC marker [3].  Using matrix-scan, we predicted binding sites for STAT6, and PU.1 in the regulatory region, annotated with chromHMM in this study, of the DCIR gene.
- Tet2: levels 0-1. Methylcytosine dioxygenase Te2 [1].  Dioxygenase that catalyzes the conversion of the modified genomic base 5-methylcytosine (5mC) into 5-hydroxymethylcytosine (5hmC) and plays a key role in active DNA demethylation. Tet2 has a preference for 5-hydroxymethylcytosine in CpG motifs [1].  TET2 downregulation partially impaired demethylation of both common and DC/ MAC-specific genes. PU.1 has been shown to associate and recruit TET2 [2].
- PTPN1: levels 0-1. Tyrosine-protein phosphatase non-receptor type 1 [1].  PTPN1 acts as a regulator of endoplasmic reticulum unfolded protein response.  It mediates the dephosphorylation of EIF2AK3 and PERK and thereby inactivates their protein kinase [2].
- SOCS: levels 0-1. Suppressor of cytokine signaling 1 [1].  SOCS family proteins form part of a classical negative feedback system that regulates cytokine signal transduction. SOCS1 is involved in negative regulation of cytokines that signal through the JAK/STAT3 pathway [1]. By far the most important negative regulation occurs at the level of receptor mediated STAT3 activation and is conferred by suppressor of cytokine signalling (SOCS) E3 ubiquitin ligases that enable the degradation of cytokine receptor complexes. SOCS proteins are themselves encoded by STAT target genes and thus provide a transcription depen
- CD14: levels 0-1. Monocyte differentiation antigen CD14 [1].  Coreceptor for bacterial lipopolysaccharide [1].  In concert with LBP,CD14  binds to monomeric lipopolysaccharide and delivers it to the LY96/TLR4 complex, thereby mediating the innate immune response to bacterial lipopolysaccharide [2]. The CD14 promoter is induced by KLF4 [3]. Using matrix-scan, we predict binding sites for FOXO1, KLF4, STAT3, and STAT5 in the regulatory region, annotated with chromHMM in this study, of CD14 coding gene.
- SELL: levels 0-1. L-selectin, monocyte associated [1], expressed in monocytes [2].  Calcium-dependent lectin that mediates cell adhesion by binding to glycoproteins on neighboring cells [1]. Using matrix-scan, we predicted binding sites for STAT6, FOXO1 and PRDM1 in the regulatory region, annotated with chromHMM in this study, of the SELL coding gene.
- CD163: levels 0-1. Scavenger receptor cysteine-rich type 1 protein M130 [1], expressed in macrophages [2]. Acute phase-regulated receptor involved in clearance and endocytosis of hemoglobin/haptoglobin complexes by macrophages, presumably thereby protecting tissues from free hemoglobin-mediated oxidative damage [1]. Using matrix-scan, we predicted a binding sites for PRDM1, IRF8 and MAF8 in the regulatory region, annotated with chromHMM in this study, of  theCD163 gene.
- CD206: levels 0-1. Macrophage mannose receptor 1 [1], expressed in macrophage [2].  CD206 mediates the endocytosis of glycoproteins by macrophages.  CD206 binds both sulfated and non-sulfated polysaccharide chains [1]. Using matrix-scan, we predicted binding sites for MAFB, IRF8, USF1, and PRDM1 in the regulatory region, annotated with chromHMM in this study, of the CD206 gene.
- MERTK: levels 0-1. Tyrosine-protein kinase Mer [1], expressed in macrophages [2]. MERTK transduces signals from the extracellular matrix into the cytoplasm by binding to several ligands including LGALS3, TUB, TULP1 or GAS6.  It regulates many physiological processes including cell survival, migration, differentiation, and phagocytosis of apoptotic cells [1].  Using matrix-scan, we predicted binding sites for IRF8, and MAFB in the regulatory region, annotated with chromHMM in this study, of the MERTK gene.
- CCDC151: levels 0-1. Coiled-coil domain-containing protein 115 [1], expressed in macrophages [2]. Ciliary protein involved in outer dynein arm assembly and required for motile cilia function [1]. Using matrix-scan, we predicted TFBS for PU.1, CEBPB, and AP1 in the regulatory region, annotated with chromHMM in this study, of the CCDC151 coding gene.
- BCL2: levels 0-1. Apoptosis regulator Bcl-2 [1]. Bcl-2 suppresses apoptosis in a variety of cell systems including factor-dependent lymphohematopoietic and neural cells. Bcl-2 regulates cell death by controlling the mitochondrial membrane permeability. It is involves in a feedback loop system with caspases. It inhibits caspase activity either by preventing the release of cytochrome c from the mitochondria, and/or by binding to the apoptosis-activating factor (APAF-1) [1]. GM CSF  induces autophagy by activating JNK and, subsequently, the release of Beclin1 from Bcl2 during monocyte differentiation [2]. STAT3 bl
- BECN1: levels 0-1. Beclin-1 [1].  Plays a central role in autophagy and acts as core subunit of the PI3K complex that mediates formation of phosphatidylinositol 3-phosphate. Different complex forms play a role in multiple membrane trafficking pathways: PI3KC3-C1 is involved in initiation of autophagosomes, wjile PI3KC3-C2 plays a role in maturation of autophagosomes and endocytosis [1]. GM CSF presumably induces autophagy by activating JNK, leading to the release of Beclin1 during monocyte differentiation [2]. STAT3 blocks the formation of autophagosomes by driving increased expression of antiautophagic genes Bc

Logical rules
- CSF2R: level 1 if CSF2; otherwise 0
   inputs: CSF2 (activates), JAK2 (activates)
- IL4R: level 1 if IL4; otherwise 0
   inputs: IL4 (activates)
- AhR: level 1 if (NCOR2 and USF1 and STAT6) or (IRF4 and STAT6 and not ERK); otherwise 0
   inputs: ERK (inhibits), USF1 (activates), IRF4 (activates), NCOR2 (activates), STAT6 (activates)
- AP1: level 1 if JUN and FOS; otherwise 0
   inputs: FOS (activates), AP1 (activates), JUN (activates)
- ATF1: level 1 if STAT6; otherwise 0
   inputs: STAT6 (activates)
- BATF3: level 1 if USF1 or IRF8; otherwise 0
   inputs: USF1 (activates), IRF8 (activates)
- CEBPa: level 1 if PU1 and not FOXO1 and not IRF8 and not STAT5; otherwise 0
   inputs: PU1 (activates), STAT5 (inhibits), FOXO1 (inhibits), CEBPa (activates), IRF8 (inhibits)
- CEBPb: level 1 if PU1 and (CEBPa or MAFB); otherwise 0
   inputs: MAFB (activates), PU1 (activates), CEBPb (activates), CEBPa (activates)
- FOS: level 1 if ERK; otherwise 0
   inputs: ERK (activates)
- cMYC: level 1 if ERK and not GSK3B; otherwise 0
   inputs: ERK (activates), GSK3B (inhibits)
- CREB: level 1 if AKT or ERK; otherwise 0
   inputs: ERK (activates), AKT (activates)
- ELK4: level 1 if ERK; otherwise 0
   inputs: ERK (activates)
- FOXO1: level 1 if (PU1 or KLF4) and not AKT; otherwise 0
   inputs: KLF4 (activates), PU1 (activates), AKT (inhibits)
- IRF4: level 1 if AhR or (PU1 and STAT6 and NFKB1_RelA and IRF4); otherwise 0
   inputs: IRF4 (activates), AhR (activates), PU1 (activates), NFKB1_RelA (activates), STAT6 (activates)
- IRF8: level 1 if (PU1 or KLF4) and not NCOR2; otherwise 0
   inputs: KLF4 (activates), PU1 (activates), NCOR2 (inhibits)
- KLF4: level 1 if (NR4A1 and IRF8 and AP1) or (PU1:1 and not STAT5); otherwise 0
   inputs: PU1 (activates), NR4A1 (activates), STAT5 (inhibits), AP1 (activates), IRF8 (activates)
- MAFB: level 1 if (CEBPb or IRF8) and not AhR and not PU1:2; otherwise 0
   inputs: AhR (inhibits), PU1 (inhibits), CEBPb (activates), IRF8 (activates)
- NFKB1_RelA: level 1 if IKK; otherwise 0
   inputs: IKK (activates), STAT6 (activates)
- NFKB2: level 1 if NFKB1_RelA or STAT5; otherwise 0
   inputs: STAT5 (activates), NFKB1_RelA (activates)
- NR4A1: level 1 if ERK and STAT6; otherwise 0
   inputs: ERK (activates), STAT6 (activates)
- PRDM1: level 1 if IRF4 and AhR and not KLF4; otherwise 0
   inputs: IRF4 (activates), AhR (activates), KLF4 (inhibits)
- PU1: level 2 if ERK and STAT6; level 1 if (ERK or STAT6) and not (ERK and STAT6); otherwise 0
   inputs: ERK (activates), STAT6 (activates)
- STAT3: level 2 if JAK1 and not SHP1; level 1 if JAK1 and SHP1; otherwise 0
   inputs: SHP1 (inhibits), JAK1 (activates), SOCS (inhibits)
- STAT5: level 1 if Src or JAK2; otherwise 0
   inputs: JAK2 (activates), Src (activates)
- STAT6: level 1 if JAK3; otherwise 0
   inputs: JAK3 (activates)
- USF1: level 1 if PU1 or KLF4; otherwise 0
   inputs: KLF4 (activates), PU1 (activates)
- NCOR2: level 1 if IRF4 or AhR or STAT6; otherwise 0
   inputs: IRF4 (activates), AhR (activates), STAT6 (activates)
- JAK2: level 1 if CSF2R and not PTPN1; otherwise 0
   inputs: PTPN1 (inhibits), CSF2R (activates)
- Src: level 1 if CSF2R:1 or JAK2; otherwise 0
   inputs: JAK2 (activates), CSF2R (activates)
- PI3K: level 1 if RAS or JAK2; otherwise 0
   inputs: RAS (activates), JAK2 (activates)
- PIP3: level 1 if PI3K and not PTEN; otherwise 0
   inputs: PTEN (inhibits), PI3K (activates)
- AKT: level 1 if PIP3 and not NCOR2; otherwise 0
   inputs: PIP3 (activates), NCOR2 (inhibits)
- PTEN: level 1 if MAGI1 and MEK1; otherwise 0
   inputs: MEK1 (activates), MAGI1 (activates)
- MEK1: level 1 if RAF; otherwise 0
   inputs: ERK (activates), RAF (activates), AKT (activates)
- MAGI1: level 1 if MEK1; otherwise 0
   inputs: MEK1 (activates)
- CLIP1: level 1 if mTORC1 or PU1; otherwise 0
   inputs: PU1 (activates), mTORC1 (activates)
- mTORC1: level 1 if AKT; otherwise 0
   inputs: AKT (activates)
- SHC_GRB2_mSOS: level 1 if CSF2R; otherwise 0
   inputs: CSF2R (activates)
- RAS: level 1 if SHC_GRB2_mSOS; otherwise 0
   inputs: SHC_GRB2_mSOS (activates)
- RAF: level 1 if RAS; otherwise 0
   inputs: RAS (activates)
- ERK: level 1 if MEK1; otherwise 0
   inputs: MEK1 (activates), DUSP6 (inhibits)
- JUN: level 1 if JNK; otherwise 0
   inputs: JNK (activates)
- JNK: level 1 if ERK; otherwise 0
   inputs: ERK (activates)
- TAU: level 1 if ERK; otherwise 0
   inputs: ERK (activates)
- CPLA2: level 1 if ERK; otherwise 0
   inputs: ERK (activates)
- FLT3: level 1 if PU1; otherwise 0
   inputs: PU1 (activates)
- GSK3B: level 1 if not AKT; otherwise 0
   inputs: AKT (inhibits)
- IKK: level 1 if CSF2R or AKT; otherwise 0
   inputs: AKT (activates), CSF2R (activates)
- JAK3: level 1 if IL4R; otherwise 0
   inputs: IL4R (activates)
- JAK1: level 1 if IL4R; otherwise 0
   inputs: IL4R (activates)
- SHP1: level 1 if USF1:1 and not LnC_DC; otherwise 0
   inputs: USF1 (activates), LnC_DC (inhibits)
- CIITA: level 1 if STAT5; otherwise 0
   inputs: STAT5 (activates)
- ITGAX: level 1 if IRF4 and PU1 and PRDM1; otherwise 0
   inputs: IRF4 (activates), PU1 (activates), PRDM1 (activates)
- LnC_DC: level 1 if PU1 and IRF4 and STAT5; otherwise 0
   inputs: IRF4 (activates), PU1 (activates), STAT5 (activates)
   PMID 24744378, PMID 28465674
- IL4_gene: level 1 if STAT6; otherwise 0
   inputs: STAT6 (activates)
- DUOX1: level 1 if STAT6 and IRF4 and PU1; otherwise 0
   inputs: IRF4 (activates), PU1 (activates), STAT6 (activates)
- SLAMF1: level 1 if STAT6 and IRF4 and ELK4; otherwise 0
   inputs: ELK4 (activates), IRF4 (activates), STAT6 (activates)
- MAOA: level 1 if STAT6 and NCOR2 and PU1; otherwise 0
   inputs: PU1 (activates), NCOR2 (activates), STAT6 (activates)
- HLA_DR: level 1 if STAT3 or (STAT6 and CIITA); otherwise 0
   inputs: STAT3 (activates), CIITA (activates), STAT6 (activates)
- ALOX15: level 1 if CREB and STAT6 and STAT3; otherwise 0
   inputs: STAT3 (activates), CREB (activates), STAT6 (activates)
- TIMP3: level 1 if STAT6 and AP1 and IRF4; otherwise 0
   inputs: IRF4 (activates), AP1 (activates), STAT6 (activates)
- DUSP6: level 1 if ERK; otherwise 0
   inputs: ERK (activates)
- CCL2: level 1 if ERK and STAT5 and STAT3 and FOXO1; otherwise 0
   inputs: ERK (activates), STAT3 (activates), STAT5 (activates), FOXO1 (activates)
- CCL22: level 1 if (AhR and NCOR2 and FOXO1) or (KLF4 and MAFB); otherwise 0
   inputs: AhR (activates), MAFB (activates), KLF4 (activates), FOXO1 (activates), NCOR2 (activates)
- TLR3: level 1 if IRF4 or PRDM1; otherwise 0
   inputs: IRF4 (activates), PRDM1 (activates)
- TLR4: level 1 if AP1 or IRF4 or PRDM1 or PU1; otherwise 0
   inputs: IRF4 (activates), PU1 (activates), PRDM1 (activates), AP1 (activates)
- TLR6: level 1 if CEBPa or CEBPb or STAT6; otherwise 0
   inputs: CEBPb (activates), CEBPa (activates), STAT6 (activates)
- TLR7: level 1 if CEBPa or CEBPb or IRF4; otherwise 0
   inputs: IRF4 (activates), CEBPb (activates), CEBPa (activates)
- TLR8: level 1 if KLF4 or CEBPa or STAT6 or BATF3; otherwise 0
   inputs: KLF4 (activates), BATF3 (activates), CEBPa (activates), STAT6 (activates)
- CD48: level 1 if PU1 and IRF4; otherwise 0
   inputs: IRF4 (activates), PU1 (activates)
- CD1A: level 1 if (BATF3 or CEBPa or CEBPb or CREB) and IRF4 and PU1 and PRDM1 and NCOR2; otherwise 0
   inputs: IRF4 (activates), PU1 (activates), CREB (activates), BATF3 (activates), NCOR2 (activates), CEBPb (activates), CEBPa (activates), PRDM1 (activates)
- CD1B: level 1 if (CEBPa or CEBPb or IRF4) and PRDM1; otherwise 0
   inputs: IRF4 (activates), CEBPb (activates), CEBPa (activates), PRDM1 (activates)
- CD1C: level 1 if FOXO1 and IRF4 and NR4A1 and PU1 and STAT6; otherwise 0
   inputs: IRF4 (activates), PU1 (activates), NR4A1 (activates), FOXO1 (activates), STAT6 (activates)
- CD40: level 1 if AP1; otherwise 0
   inputs: AP1 (activates)
- CD86: level 1 if AP1; otherwise 0
   inputs: AP1 (activates)
- CD83: level 1 if STAT6 and NFKB2 and IRF4; otherwise 0
   inputs: NFKB2 (activates), IRF4 (activates), STAT6 (activates)
- CD209: level 1 if AP1 and CREB and ELK4 and IRF4 and PU1 and STAT6; otherwise 0
   inputs: ELK4 (activates), IRF4 (activates), PU1 (activates), CREB (activates), AP1 (activates), STAT6 (activates)
- CD141: level 1 if (CEBPa or CREB) and USF1 and ATF1 and IRF4; otherwise 0
   inputs: USF1 (activates), IRF4 (activates), CREB (activates), ATF1 (activates), CEBPa (activates)
- CD226: level 1 if (BATF3 or CEBPa) and FOXO1 and IRF4 and PRDM1 and PU1 and STAT3 and STAT5 and STAT6 and USF1; otherwise 0
   inputs: USF1 (activates), IRF4 (activates), STAT3 (activates), PU1 (activates), BATF3 (activates), STAT5 (activates), FOXO1 (activates), CEBPa (activates), PRDM1 (activates), STAT6 (activates)
   PMID 29262348
- DEC205: level 1 if FOXO1 and AP1 and PRDM1; otherwise 0
   inputs: FOXO1 (activates), PRDM1 (activates), AP1 (activates)
- DCIR: level 1 if STAT6 and PU1; otherwise 0
   inputs: PU1 (activates), STAT6 (activates)
- Tet2: level 1 if PU1; otherwise 0
   inputs: PU1 (activates)
- PTPN1: level 1 if AhR; otherwise 0
   inputs: AhR (activates)
- SOCS: level 1 if STAT3; otherwise 0
   inputs: STAT3 (activates)
- CD14: level 1 if STAT3 and FOXO1 and KLF4 and not STAT5; otherwise 0
   inputs: STAT3 (activates), KLF4 (activates), STAT5 (inhibits), FOXO1 (activates)
- SELL: level 1 if STAT6 and FOXO1 and not PRDM1; otherwise 0
   inputs: FOXO1 (activates), PRDM1 (inhibits), STAT6 (activates)
- CD163: level 1 if MAFB and IRF8 and not PRDM1:1; otherwise 0
   inputs: MAFB (activates), PRDM1 (inhibits), IRF8 (activates)
- CD206: level 1 if MAFB and IRF8 and USF1 and not PRDM1; otherwise 0
   inputs: USF1 (activates), MAFB (activates), PRDM1 (inhibits), IRF8 (activates)
- MERTK: level 1 if IRF8 and MAFB; otherwise 0
   inputs: MAFB (activates), IRF8 (activates)
- CCDC151: level 1 if PU1:1 and AP1 and CEBPb; otherwise 0
   inputs: PU1 (activates), CEBPb (activates), AP1 (activates)
- BCL2: level 1 if not JNK and STAT3:2; otherwise 0
   inputs: STAT3 (activates), JNK (inhibits)
- BECN1: level 1 if not STAT3 and not BCL2 and JNK; otherwise 0
   inputs: STAT3 (inhibits), JNK (activates), BCL2 (inhibits)

This is Karen_MoDC_25Jan2021 (GINsim logical model, repository sybila/biodivine-boolean-models).

Publication: PMID 8145033

Sallusto and Lazavecchia (1994) describe for the first time a protocol enabling the differentiate human monocytes into dendritic cells (moDC)  in vitro, in the presence of granulocyte macrophage colony stimulating factor (CSF2) and interleukin 4 (IL4) [1].
This model integrates current data on the signaling pathways involved in this differentiation process, together with relevant transcription factor ChIP-seq data
In particular, we consider novel putative regulatory interactions based on the analysis of target gene promoters, using the tool matrix-scan from the RSAT software suite [2] and selected  transcriptional factor binding profiles from the JASPAR database [3] (part 2 of 2)